Regulon: TyrR regulon
Organism: Enterobacter sp. 638
Source: RegPrecise 3
Regulator type: Transcription factor
Regulation mode: activator (repressor)
Size: 11 genes in 8 operons
Method: comparative genomics reconstruction; positions are relative to the first gene's start codon
Biological process: Aromatic amino acid metabolism
Effector: Tyrosine; Phenylalanine
Regulator family: TyrR
Regulator locus tag: Ent638_2152
Regulog: TyrR - Enterobacteriales

Regulated operons:
- tyrR. Site: CTGTCAATATCTGTTGACAG at -86 (score 3.7). Genes: tyrR (Ent638_2152): Transcriptional regulator of aromatic amino acid biosynthesis.
- mtr. Site: GCGTAAAGTAATATATACAG at -128 (score 5.2). Genes: mtr (Ent638_3598): Tryptophan-specific transport protein.
- aroL-yaiA-aroM. Sites: ATGCAATGATTTCTTTACAG at -182 (score 4.5); CTGTAATCCAATTTTTACAA at -108 (score 4.9). Genes: aroL (Ent638_0859): Shikimate kinase III (EC 2.7.1.71); yaiA (Ent638_0860): hypothetical protein; aroM (Ent638_0861): AroM family protein.
- aroF-tyrA. Sites: CTGTAATTTTATGTTTACGA at -165 (score 5.4); GTGTAAATTAAAATTTACGG at -112 (score 5.7); TTGGATTGAAATCTTTACTG at -89 (score 4). Genes: aroF (Ent638_3080): 2-keto-3-deoxy-D-arabino-heptulosonate-7-phosphate synthase (EC 2.5.1.54); tyrA (Ent638_3079): Chorismate mutase I (EC 5.4.99.5) / Cyclohexadienyl dehydrogenase (EC 1.3.1.12)(EC 1.3.1.43).
- ompF. Site: CCGGAAATATTTATTGACAG at -77 (score 4.5). Genes: ompF (Ent638_1448): outer membrane porin F.
- tyrP. Site: TCGTAAACATTTCATTACAC at -44 (score 5.1). Genes: tyrP (Ent638_2489): Tyrosine-specific transport protein.
- COG2814. Sites: TAGTAATTTTTTCTTTACGA at -60 (score 4.9); CTGTAAAATTAAATCAACAA at -37 (score 4.4). Genes: COG2814 (Ent638_0572): Predicted tyrosine transporter, COG2814 family.
- aroP. Sites: CCGTAACGAAATAAATACAT at -87 (score 4.4); ATGGAATTTCATAATTACAC at -64 (score 4.5). Genes: aroP (Ent638_0658): Aromatic amino acid transport protein AroP.
